A KEGG ortholog group

Pathways:
* Virion - Orthopoxvirus (map03268)

Functional classification:
* KEGG Orthology (KO) > Brite Hierarchies > Viral protein families > Viral proteins
* Viral proteins > dsDNA viruses > Poxviridae

The ortholog described above: Poxviridae envelope protein H3
KEGG ortholog K25967
Symbol: H3L

References:
* Lin CL et al. Vaccinia virus envelope H3L protein binds to cell surface heparan sulfate and is important for intracellular mature virion morphogenesis and virus infection in vitro and in vivo. J Virol 74:3353-65 (2000) doi:10.1128/jvi.74.7.3353-3365.2000
